Chk1 suppressed death pathways
Chk1 suppressed cell death. Mark Meuth. Cell Div. 2010;5:21-21. PMC2939633, F1

Chk1 suppressed death pathways. Chk1 responds to DNA replication stress in an ATR-dependent manner to trigger S-phase checkpoints, suppress inappropriate firing of late or cryptic DNA replication origins, and maintain replication fork integrity. When this ATR-Chk1 signalling pathway is suppressed cells show an enhanced level of apoptosis that appears to be the result of loss of control of replication origin firing []. This death pathway is characterized by mitochondrial outer membrane permeabilization (MOMP) and caspase-3 activation but is independent of p53 status []. The induction of apoptosis in p53 proficient cells is strongly ATM/p53-dependent. This death pathway characterized by the p53-dependent induction of the proapoptotic proteins PUMA and BAX, MOMP, and caspase-3 activation. p53 deficient cells have a much reduced death response following exposure to IR due to the protective effects of ATM- or ATR-mediated signalling pathways. However in the absence of Chk1, such cells show a caspase-2-dependent apoptotic response that that bypasses Bcl-2, MOMP, and caspase-3 []. How caspase-2 triggers apoptosis is unclear as previous work suggests caspase-2 induces death through BID cleavage and MOMP []. In the p53-/-Chk1 depleted cells this death pathway is not activated (X) by IR.

Candidate Homo sapiens genes, from OCR of the figure and alias matching: CDC45, ATR, ATM, BAX
Candidate Mus musculus genes, from OCR of the figure and alias matching: Cdc45, Atr, Atm, Bax
